Prostate cancer and the unfolded protein response
Prostate cancer and the unfolded protein response. Margrethe Storm, et al. Oncotarget. 2016 Aug 16;7(33):54051-54066. PMC5288241, F2

Liganded AR binds in the vicinity of the IRE1α, RAMP4 and EDEM1 genes to increase their expression, thus activating the IRE1α pathway but at the same time inhibits pro-apoptotic JNK signaling which is also activated by IRE1α. In contrast, androgens inhibit PERK and eIF2α activity. However, contrary to expectations (see text), ATF4 and CHOP expression are modestly increased in response to androgen; thus, the exact role of the PERK pathway and its regulation by androgens in prostate cancer requires further investigation. It is currently unknown whether the ATF6 pathway is regulated by androgen signaling in prostate cancer cells. Arrows with solid lines indicate a direct established effect whereas those with dashed lines indicate indirect or currently unexplored interactions.

Possible Homo sapiens genes, matched automatically to the figure's text: ATF6, TRAF2, EIF2A, ATF4, AR
Possible Mus musculus genes, matched automatically to the figure's text: Atf6, Traf2, Eif2a, Atf4, Ar
